# mGluR, metabotropic Glutamate Receptor (Drosophila melanogaster)

Lipid-related gene in the LIPID MAPS Proteome Database (LMP009036). Gene ID 43838. UniProt P91685, C5WLT4, X2JBI2.

Synonyms: CAA67993.1_Dr; CG11144; Dmel\CG11144; DmGlu-A; DmGlu-RA; DmGluA; DmGluAR; DmGluR; dmGluRA; DmGluRA; DmGluR[[A]]; DmGlu[[A]]R; Glu-RA; GluR; mGLuR; mGluRA
Map Location: 102F1-102F3
Function: G-protein coupled receptor for glutamate. Ligand binding causes a conformation change that triggers signaling via guanine nucleotide-binding proteins (G proteins) and modulates the activity of down-stream effectors. {ECO:0000269 PubMed:10821630, ECO:0000269 PubMed:8824309}.
Similarity: Belongs to the G-protein coupled receptor 3 family. {ECO:0000305}.
Subcellular Location: Cell membrane {ECO:0000269 PubMed:8824309}; Multi-pass membrane protein {ECO:0000269 PubMed:8824309}.
Tissue Specificity: Expressed in the neurons of the larval CNS from the beginning of the first until the third instar. Expression in the third-instar larval CNS is restricted to a discrete number of somas and projections in the brain lobes and in the ventral ganglion. In the ventral nerve cord, expression is detected both in somas and projections. Expressed in the antennal lobes, the optic lobes, the central complex and the median bundle in the adult CNS. {ECO:0000269 PubMed:11536189}.
KEGG pathways: Neuroactive ligand-receptor interaction
Reactome pathways: Class C/3 (Metabotropic glutamate/pheromone receptors); G alpha (i) signalling events; GPCR downstream signaling; GPCR ligand binding; Signaling by GPCR; Signal Transduction
GO function: cholesterol binding (IDA); glutamate binding (IDA); glutamate receptor activity (ISS); G-protein coupled receptor activity (ISS); group III metabotropic glutamate receptor activity (IBA); group II metabotropic glutamate receptor activity (IDA)
GO process: adenylate cyclase-inhibiting G-protein coupled glutamate receptor signaling pathway (IBA); G-protein coupled glutamate receptor signaling pathway (IDA); neuromuscular junction development (IMP); regulation of synaptic transmission, glutamatergic (IMP)
GO component: integral component of membrane (ISS); integral component of plasma membrane (IDA); membrane raft (IDA); plasma membrane (IDA); presynaptic membrane (IBA)
Domains: ANF_lig-bd_rcpt; GPCR_3; GPCR_3_9-Cys_dom; GPCR_3_C; GPCR_3_CS; GPCR_3_mtglu_rcpt; Peripla_BP_I